Organism: Rabbitpox virus (strain Utrecht) (RPV)

Member: Thymidylate kinase, gene TMK (RPXV157), UniProt Q6RZD4, EC 2.7.4.9
  dTMP + ATP = dTDP + ADP [RHEA:13517]

Pathway: dTTP biosynthesis (pyrimidine metabolism) in Rabbitpox virus (strain Utrecht) (RPV).
